Pathway: isopentenyl diphosphate biosynthesis via DXP pathway
Organism: Francisella tularensis subsp. holarctica (strain FTNF002-00 / FTA)

Class: Isoprenoid biosynthesis

Sub-pathway: isopentenyl diphosphate from 1-deoxy-D-xylulose 5-phosphate
Step 1 of 6: 1-deoxy-D-xylulose 5-phosphate reductoisomerase, gene dxr (FTA_0567), UniProt A7NAP0, EC 1.1.1.267
  1-deoxy-D-xylulose 5-phosphate + NADPH + H(+) => 2-C-methyl-D-erythritol 4-phosphate + NADP(+) [RHEA:13717]
  Cofactors: Mg(2+), Mn(2+)
  Evidence for the pathway: by sequence model
Step 3 of 6: 4-diphosphocytidyl-2-C-methyl-D-erythritol kinase, gene ispE (FTA_0164), UniProt A7N9I8, EC 2.7.1.148
  4-CDP-2-C-methyl-D-erythritol + ATP = 4-CDP-2-C-methyl-D-erythritol 2-phosphate + ADP + H(+) [RHEA:18437]
  Evidence for the pathway: by sequence model
Step 4 of 6: 2-C-methyl-D-erythritol 2,4-cyclodiphosphate synthase, gene ispF (FTA_0882), UniProt A7NBK5, EC 4.6.1.12
  4-CDP-2-C-methyl-D-erythritol 2-phosphate = 2-C-methyl-D-erythritol 2,4-cyclic diphosphate + CMP [RHEA:23864]
  Cofactors: a divalent metal cation
  Evidence for the pathway: by sequence model
Step 6 of 6: 4-hydroxy-3-methylbut-2-enyl diphosphate reductase, gene ispH (FTA_0348), UniProt A7NA22, EC 1.17.7.4
  isopentenyl diphosphate + 2 oxidized [2Fe-2S]-[ferredoxin] + H2O = (2E)-4-hydroxy-3-methylbut-2-enyl diphosphate + 2 reduced [2Fe-2S]-[ferredoxin] + 2 H(+) [RHEA:24488]
  dimethylallyl diphosphate + 2 oxidized [2Fe-2S]-[ferredoxin] + H2O = (2E)-4-hydroxy-3-methylbut-2-enyl diphosphate + 2 reduced [2Fe-2S]-[ferredoxin] + 2 H(+) [RHEA:24825]
  Cofactors: [4Fe-4S] cluster
  Function: Catalyzes the conversion of 1-hydroxy-2-methyl-2-(E)-butenyl 4-diphosphate (HMBPP) into a mixture of isopentenyl diphosphate (IPP) and dimethylallyl diphosphate (DMAPP). Acts in the terminal step of the DOXP/MEP pathway for isoprenoid precursor biosynthesis.
  Evidence for the pathway: by sequence model
